Reaction: 3-Hydroxypimeloyl-[acyl-carrier protein] methyl ester = Enoylpimeloyl-[acyl-carrier protein] methyl ester + H2O
Not balanced or not checked.
Compounds:
- 3-Hydroxypimeloyl-[acyl-carrier protein] methyl ester (MNXM725917; biggM:hpmeACP)
- Enoylpimeloyl-[acyl-carrier protein] methyl ester (MNXM727025; biggM:epmeACP)
- H2O (WATER; mnx:WATER), H2O, charge 0, SMILES [H]O[H]

The same reaction in each source database:
- BiGG: Enoylpimeloyl-[acyl-carrier protein] methyl ester + H2O H2O = 3-Hydroxypimeloyl-[acyl-carrier protein] methyl ester

Names: 3-Oxo-pimeloyl-[ACP] methyl ester dehydratase; 3-hydroxyacyl-[acyl-carrier-protein] dehydratase
EC numbers: 4.2.1.59 (3-hydroxyacyl-[acyl-carrier-protein] dehydratase)
Source identifiers: BiGG OPMEACPD
MetaNetX MNXR145842
